Relations of Homo sapiens LINC01063 in Comparative Toxicogenomics Database, through Pathway Commons

LINC01063 is affected by gold molecular entity [PMID 34973136].